Tigecycline
Homo sapiens, Comparative Toxicogenomics Database, MeSH D000078304

Interactions in context:
- Tigecycline inhibits the reaction [enterotoxin B, staphylococcal results in increased expression of CCL3 protein] (PMID 19874226)
- Tigecycline inhibits the reaction [enterotoxin F, Staphylococcal results in increased expression of CCL3 protein] (PMID 19874226)
- Tigecycline inhibits the reaction [enterotoxin B, staphylococcal results in increased expression of CCL4 protein] (PMID 19874226)
- Tigecycline inhibits the reaction [enterotoxin F, Staphylococcal results in increased expression of CCL4 protein] (PMID 19874226)
- Tigecycline inhibits the reaction [enterotoxin B, staphylococcal results in increased expression of IL1B protein] (PMID 19874226)
- Tigecycline inhibits the reaction [enterotoxin F, Staphylococcal results in increased expression of IL1B protein] (PMID 19874226)
- Tigecycline inhibits the reaction [enterotoxin B, staphylococcal results in increased expression of IL6 protein] (PMID 19874226)
- Tigecycline inhibits the reaction [enterotoxin F, Staphylococcal results in increased expression of IL6 protein] (PMID 19874226)
- Tigecycline inhibits the reaction [enterotoxin B, staphylococcal results in increased expression of TNF protein] (PMID 19874226)
- Tigecycline inhibits the reaction [enterotoxin F, Staphylococcal results in increased expression of TNF protein] (PMID 19874226)

Effects on cell and tissue processes:
- Tigecycline inhibits the reaction [enterotoxin B, staphylococcal results in increased cell population proliferation], in T-Lymphocytes (PMID 19874226)
- Tigecycline inhibits the reaction [enterotoxin F, Staphylococcal results in increased cell population proliferation], in T-Lymphocytes (PMID 19874226)
